# Zdhhc9, zinc finger, DHHC-type containing 9 (Rattus norvegicus)

Lipid-related gene in the LIPID MAPS Proteome Database (LMP013217). Gene ID 302808. UniProt A1L1I1.

Alternate names: palmitoyltransferase ZDHHC9; zinc finger, DHHC domain containing 9; membrane-associated DHHC9 zinc finger protein;
Map Location: Xq35
EC Number: 2.3.1.225
Catalytic Activity: Palmitoyl-CoA + [protein]-L-cysteine = [protein]-S-palmitoyl-L-cysteine + CoA
Similarity: Belongs to the DHHC palmitoyltransferase family
Similarity: Contains 1 DHHC-type zinc finger
Similarity: Contains DHHC-type zinc finger
GO function: protein-cysteine S-palmitoyltransferase activity (IEA); zinc ion binding (IEA)
GO component: integral component of membrane (IEA)
Domains: Zinc finger, DHHC-type, palmitoyltransferase